MNXR206169: reaction in the MetaNetX namespace

Reaction: (S)-carnitine + (11Z)-octadecenoyl-CoA = CoA + (11Z)-octadecenoylcarnitine
Mass and charge balanced.
Compounds:
- (S)-carnitine (MNXM1105736; chebi:11060), C7H15NO3, charge 0, SMILES C[N+](C)(C)C[C@@H](O)CC(=O)[O-]
- (11Z)-octadecenoyl-CoA (MNXM728520; chebi:75121), C39H64N7O17P3S, charge -4, SMILES CCCCCC/C=C\CCCCCCCCCC(=O)SCCNC(=O)CCNC(=O)[C@H](O)C(C)(C)COP(=O)([O-])OP(=O)([O-])OC[C@H]1O[C@@H](N2C=NC3=C2N=CN=C3N)[C@H](O)[C@@H]1OP(=O)([O-])[O-]
- CoA (MNXM727276; chebi:57287), C21H32N7O16P3S, charge -4, SMILES CC(C)(COP(=O)([O-])OP(=O)([O-])OC[C@H]1O[C@@H](N2C=NC3=C2N=CN=C3N)[C@H](O)[C@@H]1OP(=O)([O-])[O-])[C@@H](O)C(=O)NCCC(=O)NCCS
- (11Z)-octadecenoylcarnitine (MNXM727467; chebi:89742), C25H47NO4, charge 0, SMILES CCCCCC/C=C\CCCCCCCCCC(=O)OC(CC(=O)[O-])C[N+](C)(C)C

The same reaction in each source database:
- VMH OCTDECCPT1: L-Carnitine + octadecenoylcoa => Coenzyme A + octadecenoyl carnitine (hypothetical, position of double bond unknown)
- VMH OCTDECCPT2: Coenzyme A + octadecenoyl carnitine (hypothetical, position of double bond unknown) => L-Carnitine + octadecenoylcoa
